Organism: Homo sapiens
Source: PhosphoSitePlus regulatory sites

Modified sites with a known effect (2):
- S390 phosphorylation: PGFSPFRsSRIGEIK | function: protein processing | note: inhibits cleavage by kallikrein in vitro | PMID 18844446
- S391 phosphorylation: GFSPFRSsRIGEIKE | function: protein processing | note: inhibits cleavage by kallikrein in vitro | PMID 18844446

Protein: KNG1 (kininogen 1)
Protein type: Cell adhesion; Contractile; Inhibitor; Motility/polarity/chemotaxis; Secreted; Secreted, signal peptide
UniProt: P01042
